MNXR202500: reaction in the MetaNetX namespace

Reaction: glutathione disulfide + (15S)-hydroxy-(11Z,13E)-eicosadienoate + H2O = (15S)-hydroperoxy-(11Z,13E)-eicosadienoate + 2 glutathione
Mass and charge balanced.
Compounds:
- glutathione disulfide (MNXM1371191; chebi:58297), C20H30N6O12S2, charge -2, SMILES [NH3+][C@@H](CCC(=O)N[C@@H](CSSC[C@H](NC(=O)CC[C@H]([NH3+])C(=O)[O-])C(=O)NCC(=O)[O-])C(=O)NCC(=O)[O-])C(=O)[O-]
- (15S)-hydroxy-(11Z,13E)-eicosadienoate (MNXM1379528; chebi:195402), C20H35O3, charge -1, SMILES CCCCC[C@H](O)/C=C/C=C\CCCCCCCCCC(=O)[O-]
- H2O (WATER; mnx:WATER), H2O, charge 0, SMILES [H]O[H]
- (15S)-hydroperoxy-(11Z,13E)-eicosadienoate (MNXM33491; chebi:144832), C20H35O4, charge -1, SMILES CCCCC[C@@H](/C=C/C=C\CCCCCCCCCC(=O)[O-])OO
- glutathione (MNXM490899; chebi:57925), C10H16N3O6S, charge -1, SMILES [NH3+][C@@H](CCC(=O)N[C@@H](CS)C(=O)NCC(=O)[O-])C(=O)[O-]

The same reaction in each source database:
- Rhea 76711: (15S)-hydroperoxy-(11Z,13E)-eicosadienoate + 2 glutathione = (15S)-hydroxy-(11Z,13E)-eicosadienoate + glutathione disulfide + H2O
